B4GALT5, UDP-Gal:betaGlcNAc beta 1,4- galactosyltransferase, polypeptide 5 (Homo sapiens)

Lipid-related gene in the LIPID MAPS Proteome Database (LMP004615). Gene ID 9334. UniProt O43286.

Synonyms: B4Gal-T5; BETA4-GALT-IV; beta4Gal-T5; beta4GalT-V; gt-V
Map Location: 20q13.1-q13.2
EC Number: 2.4.1.-
Summary: This gene is one of seven beta-1,4-galactosyltransferase (beta4GalT) genes. They encode type II membrane-bound glycoproteins that appear to have exclusive specificity for the donor substrate UDP-galactose; all transfer galactose in a beta1,4 linkage to similar acceptor sugars: GlcNAc, Glc, and Xyl. Each beta4GalT has a distinct function in the biosynthesis of different glycoconjugates and saccharide structures. As type II membrane proteins, they have an N-terminal hydrophobic signal sequence that directs the protein to the Golgi apparatus and which then remains uncleaved to function as a transmembrane anchor. By sequence similarity, the beta4GalTs form four groups: beta4GalT1 and beta4GalT2, beta4GalT3 and beta4GalT4, beta4GalT5 and beta4GalT6, and beta4GalT7. The function of the enzyme encoded by this gene is not clear. This gene was previously designated as B4GALT4 but was renamed to B4GALT5. In the literature it is also referred to as beta4GalT2. [provided by RefSeq, Jul 2008]
Cofactor: Name=Mn(2+); Xref=ChEBI
Function: Responsible for the synthesis of complex-type N-linked oligosaccharides in many glycoproteins as well as the carbohydrate moieties of glycolipids.
Pathway: Protein modification; protein glycosylation.
Similarity: Belongs to the glycosyltransferase 7 family.
Subcellular Location: Golgi apparatus, Golgi stack membrane; Single-pass type II membrane protein. Note=Trans cisternae of Golgi stack.
Tissue Specificity: Ubiquitously expressed.
KEGG pathways: Mucin type O-Glycan biosynthesis
Reactome pathways: Keratan sulfate biosynthesis; N-Glycan antennae elongation; O-linked glycosylation
GO function: galactosyltransferase activity (TAS); metal ion binding (IEA)
GO process: carbohydrate metabolic process (TAS); cellular protein metabolic process (TAS); glycosaminoglycan metabolic process (TAS); keratan sulfate biosynthetic process (TAS); keratan sulfate metabolic process (TAS); O-glycan processing (TAS); post-translational protein modification (TAS); protein N-linked glycosylation via asparagine (TAS); small molecule metabolic process (TAS)
GO component: extracellular vesicular exosome (IDA); Golgi membrane (TAS); integral component of membrane (IEA)
Domains: Beta-1,4-galactosyltransferase; Galactosyltransferase, C-terminal; Galactosyltransferase, N-terminal; Nucleotide-diphospho-sugar transferases